Kinetic measurements of one enzymatic reaction
Lactobacillus viridescens: UDP-N-acetylmuramoylpentapeptide-lysine N6-alanyltransferase (EC 2.3.2.10).
  forward direction; rate law Michaelis-Menten; recombinant; pH 7.5, 25 °C; Km(UDP-N-acetylmuramoyl-L-alanyl-D-glutamyl-L-ornithyl-D-alanyl-D-alanine) 0.00012 ± 1e-05 M, concentration(UDP-N-acetylmuramoyl-L-alanyl-D-glutamyl-L-ornithyl-D-alanyl-D-alanine) 1e-05 to 0.00025 M, kcat 10.33 ± 0.3667 s^-1, concentration(L-Alanyl-tRNA(Ala)) 7.5e-05 M, concentration(unknown compound) 0.001 to 0.0025 mg/ml
Lactobacillus viridescens: UDP-N-acetylmuramoylpentapeptide-lysine N6-alanyltransferase (EC 2.3.2.10), femX (Q9EY50). Source: Kinetic and mechanistic characterization of recombinant Lactobacillus viridescens FemX (UDP-N-acetylmuramoyl pentapeptide-lysine N6-alanyltransferase) (PMID 12679335).
  forward direction; rate law Michaelis-Menten; recombinant; pH 7.5, 25 °C; kcat 10.33 ± 0.4167 s^-1, concentration(UDP-N-acetylmuramoyl-L-alanyl-D-glutamyl-L-ornithyl-D-alanyl-D-alanine) 0.00025 M, concentration(L-Alanyl-tRNA(Ala)) 5e-06 to 8e-05 M, Km(UDP-N-acetylmuramoyl-L-alanyl-D-glutamyl-L-ornithyl-D-alanyl-D-alanine) 3.1e-05 ± 2e-06 M, concentration(unknown compound) 0.001 to 0.0025 mg/ml

Reaction: L-Alanyl-tRNA(Ala) + UDP-N-acetylmuramoyl-L-alanyl-D-glutamyl-L-ornithyl-D-alanyl-D-alanine <-> tRNA(Ala) + UDP-N-acetylmuramoyl-L-alanyl-D-glutamyl-N6-(L-alanyl)-L-ornithyl-D-alanyl-D-alanine (SABIO-RK)
MetaNetX Reaction: MNXR131099